Pathway figure: Pathway analysis network of 131 preliminary potential genes
Paper: Tumor Characterization in Breast Cancer Identifies Immune-Relevant Gene Signatures Associated With Prognosis. Jie Li, et al. Front Genet. 2019;10:1119. PMC6861325, F4
Automatic matches of the figure's words to Homo sapiens gene names (unchecked): FGF7, ADRB2, CCL14, HGF, EGF, NRG1, PTGDR, TSLP, AVPR2, SEMA3G, LEPR, PAK3, IGF2, PRLR, CCL28, AREG, NGFR, GHR, KIT, CCL21, LEP, CTSG, VAV3, SLIT2, TGFBR2, RASGRP1, IGF1, SEMA3D, CMA1, FGF1, EDNRB, PDGFD, FGFR3, AKT3, THRB, CALCR, SEMA3E, PDGFRA, ACACB, BMP4, IL20, MME, PTGER3, FGF2, BDNF, SEMA3A, TACR1, S1PR1, NR3C1, OXTR, LIFR, BMPR1B, MYLK, ADIPOQ
